Organism: Mus musculus
Source: CellChatDB v2

Ligand -> receptor pairs (+ joins subunits):
Pcdha9 -> Pcdha9 (cell-cell contact; PMID 35253643, 32694982)
Pcdha11 -> Pcdha11 (cell-cell contact; PMID 35253643, 32694982)
Pcdha10 -> Pcdha10 (cell-cell contact; PMID 35253643, 32694982)
Pcdha12 -> Pcdha12 (cell-cell contact; PMID 35253643, 32694982)
Pcdha1 -> Pcdha1 (cell-cell contact; PMID 35253643, 32694982)
Pcdha2 -> Pcdha2 (cell-cell contact; PMID 35253643, 32694982)
Pcdha3 -> Pcdha3 (cell-cell contact; PMID 35253643, 32694982)
Pcdha4b -> Pcdha4b (cell-cell contact; PMID 35253643, 32694982)
Pcdha4b -> Pcdha4 (cell-cell contact; PMID 35253643, 32694982)
Pcdha4 -> Pcdha4 (cell-cell contact; PMID 35253643, 32694982)
Pcdha5 -> Pcdha5 (cell-cell contact; PMID 35253643, 32694982)
Pcdha6 -> Pcdha6 (cell-cell contact; PMID 35253643, 32694982)
Pcdha7 -> Pcdha7 (cell-cell contact; PMID 35253643, 32694982)
Pcdha8 -> Pcdha8 (cell-cell contact; PMID 35253643, 32694982)
Pcdhac1 -> Pcdhac1 (cell-cell contact; PMID 35253643, 32694982)
Pcdhac2 -> Pcdhac2 (cell-cell contact; PMID 35253643, 32694982)
Pcdhb1 -> Pcdhb1 (cell-cell contact; PMID 35253643, 32694982)
Pcdhb18 -> Pcdhb18 (cell-cell contact; PMID 35253643, 32694982)
Pcdhb19 -> Pcdhb19 (cell-cell contact; PMID 35253643, 32694982)
Pcdhb19 -> Pcdhb21 (cell-cell contact; PMID 35253643, 32694982)
Pcdhb21 -> Pcdhb21 (cell-cell contact; PMID 35253643, 32694982)
Pcdhb16 -> Pcdhb16 (cell-cell contact; PMID 35253643, 32694982)
Pcdhb20 -> Pcdhb20 (cell-cell contact; PMID 35253643, 32694982)
Pcdhb22 -> Pcdhb22 (cell-cell contact; PMID 35253643, 32694982)
Pcdhb17 -> Pcdhb17 (cell-cell contact; PMID 35253643, 32694982)
Pcdhb2 -> Pcdhb2 (cell-cell contact; PMID 35253643, 32694982)
Pcdhb3 -> Pcdhb3 (cell-cell contact; PMID 35253643, 32694982)
Pcdhb7 -> Pcdhb7 (cell-cell contact; PMID 35253643, 32694982)
Pcdhb7 -> Pcdhb5 (cell-cell contact; PMID 35253643, 32694982)
Pcdhb7 -> Pcdhb9 (cell-cell contact; PMID 35253643, 32694982)
Pcdhb5 -> Pcdhb5 (cell-cell contact; PMID 35253643, 32694982)
Pcdhb5 -> Pcdhb9 (cell-cell contact; PMID 35253643, 32694982)
Pcdhb9 -> Pcdhb9 (cell-cell contact; PMID 35253643, 32694982)
Pcdhb4 -> Pcdhb4 (cell-cell contact; PMID 35253643, 32694982)
Pcdhb4 -> Pcdhb12 (cell-cell contact; PMID 35253643, 32694982)
Pcdhb4 -> Pcdhb10 (cell-cell contact; PMID 35253643, 32694982)
Pcdhb4 -> Pcdhb11 (cell-cell contact; PMID 35253643, 32694982)
Pcdhb4 -> Pcdhb8 (cell-cell contact; PMID 35253643, 32694982)
Pcdhb4 -> Pcdhb6 (cell-cell contact; PMID 35253643, 32694982)
Pcdhb12 -> Pcdhb12 (cell-cell contact; PMID 35253643, 32694982)
Pcdhb12 -> Pcdhb10 (cell-cell contact; PMID 35253643, 32694982)
Pcdhb12 -> Pcdhb11 (cell-cell contact; PMID 35253643, 32694982)
Pcdhb12 -> Pcdhb8 (cell-cell contact; PMID 35253643, 32694982)
Pcdhb12 -> Pcdhb6 (cell-cell contact; PMID 35253643, 32694982)
Pcdhb10 -> Pcdhb10 (cell-cell contact; PMID 35253643, 32694982)
Pcdhb10 -> Pcdhb11 (cell-cell contact; PMID 35253643, 32694982)
Pcdhb10 -> Pcdhb8 (cell-cell contact; PMID 35253643, 32694982)
Pcdhb10 -> Pcdhb6 (cell-cell contact; PMID 35253643, 32694982)
Pcdhb11 -> Pcdhb11 (cell-cell contact; PMID 35253643, 32694982)
Pcdhb11 -> Pcdhb8 (cell-cell contact; PMID 35253643, 32694982)
Pcdhb11 -> Pcdhb6 (cell-cell contact; PMID 35253643, 32694982)
Pcdhb8 -> Pcdhb8 (cell-cell contact; PMID 35253643, 32694982)
Pcdhb8 -> Pcdhb6 (cell-cell contact; PMID 35253643, 32694982)
Pcdhb6 -> Pcdhb6 (cell-cell contact; PMID 35253643, 32694982)
Pcdhb13 -> Pcdhb13 (cell-cell contact; PMID 35253643, 32694982)
Pcdhb15 -> Pcdhb15 (cell-cell contact; PMID 35253643, 32694982)
Pcdhga1 -> Pcdhga1 (cell-cell contact; PMID 35253643, 32694982)
Pcdhga10 -> Pcdhga10 (cell-cell contact; PMID 35253643, 32694982)
Pcdhga11 -> Pcdhga11 (cell-cell contact; PMID 35253643, 32694982)
Pcdhga12 -> Pcdhga12 (cell-cell contact; PMID 35253643, 32694982)
Pcdhga2 -> Pcdhga2 (cell-cell contact; PMID 35253643, 32694982)
Pcdhga3 -> Pcdhga3 (cell-cell contact; PMID 35253643, 32694982)
Pcdhga4 -> Pcdhga4 (cell-cell contact; PMID 35253643, 32694982)
Pcdhga5 -> Pcdhga5 (cell-cell contact; PMID 35253643, 32694982)
Pcdhga6 -> Pcdhga6 (cell-cell contact; PMID 35253643, 32694982)
Pcdhga7 -> Pcdhga7 (cell-cell contact; PMID 35253643, 32694982)
Pcdhga8 -> Pcdhga8 (cell-cell contact; PMID 35253643, 32694982)
Pcdhga9 -> Pcdhga9 (cell-cell contact; PMID 35253643, 32694982)
Pcdhgb1 -> Pcdhgb1 (cell-cell contact; PMID 35253643, 32694982)
Pcdhgb2 -> Pcdhgb2 (cell-cell contact; PMID 35253643, 32694982)
Pcdhgb8 -> Pcdhgb8 (cell-cell contact; PMID 35253643, 32694982)
Pcdhgb4 -> Pcdhgb4 (cell-cell contact; PMID 35253643, 32694982)
Pcdhgb5 -> Pcdhgb5 (cell-cell contact; PMID 35253643, 32694982)
Pcdhgb6 -> Pcdhgb6 (cell-cell contact; PMID 35253643, 32694982)
Pcdhgb7 -> Pcdhgb7 (cell-cell contact; PMID 35253643, 32694982)
Pcdhgc3 -> Pcdhgc3 (cell-cell contact; PMID 35253643, 32694982)
Pcdhgc4 -> Pcdhgc4 (cell-cell contact; PMID 35253643, 32694982)
Pcdhgc5 -> Pcdhgc5 (cell-cell contact; PMID 35253643, 32694982)

Ligand-side genes: Pcdha1; Pcdha10 (Protocadherin alpha-10); Pcdha11; Pcdha12; Pcdha2; Pcdha3; Pcdha4 (Protocadherin alpha-4); Pcdha4b; Pcdha5; Pcdha6; Pcdha7 (Protocadherin alpha-7); Pcdha8; Pcdha9 (Protocadherin alpha-9); Pcdhac1; Pcdhac2; Pcdhb1; Pcdhb10; Pcdhb11; Pcdhb12; Pcdhb13; Pcdhb15; Pcdhb16; Pcdhb17; Pcdhb18 (Protocadherin beta-18); Pcdhb19; Pcdhb2; Pcdhb20; Pcdhb21; Pcdhb22; Pcdhb3; Pcdhb4; Pcdhb5; Pcdhb6 (Protocadherin beta-6); Pcdhb7; Pcdhb8 (Protocadherin beta-8); Pcdhb9; Pcdhga1; Pcdhga10; Pcdhga11; Pcdhga12; Pcdhga2; Pcdhga3; Pcdhga4 (Protocadherin gamma-A4); Pcdhga5; Pcdhga6; Pcdhga7; Pcdhga8; Pcdhga9; Pcdhgb1; Pcdhgb2; Pcdhgb4; Pcdhgb5; Pcdhgb6; Pcdhgb7; Pcdhgb8; Pcdhgc3; Pcdhgc4; Pcdhgc5
Receptor genes: Pcdha1; Pcdha10 (Protocadherin alpha-10); Pcdha11; Pcdha12; Pcdha2; Pcdha3; Pcdha4 (Protocadherin alpha-4); Pcdha4b; Pcdha5; Pcdha6; Pcdha7 (Protocadherin alpha-7); Pcdha8; Pcdha9 (Protocadherin alpha-9); Pcdhac1; Pcdhac2; Pcdhb1; Pcdhb10; Pcdhb11; Pcdhb12; Pcdhb13; Pcdhb15; Pcdhb16; Pcdhb17; Pcdhb18 (Protocadherin beta-18); Pcdhb19; Pcdhb2; Pcdhb20; Pcdhb21; Pcdhb22; Pcdhb3; Pcdhb4; Pcdhb5; Pcdhb6 (Protocadherin beta-6); Pcdhb7; Pcdhb8 (Protocadherin beta-8); Pcdhb9; Pcdhga1; Pcdhga10; Pcdhga11; Pcdhga12; Pcdhga2; Pcdhga3; Pcdhga4 (Protocadherin gamma-A4); Pcdhga5; Pcdhga6; Pcdhga7; Pcdhga8; Pcdhga9; Pcdhgb1; Pcdhgb2; Pcdhgb4; Pcdhgb5; Pcdhgb6; Pcdhgb7; Pcdhgb8; Pcdhgc3; Pcdhgc4; Pcdhgc5

Signalling family: PCDH signalling